Compound: Thiethylperazine
KEGG compound C07132
Also called: Ethylthioperazine

Properties
Formula: C22H29N3S2
Exact mass: 399.1803
Mol weight: 399.62

Comment
Same as: D02354

Cross-references
CAS: 1420-55-9
PubChem: 9342
NIKKAJI: J3.667F
